# DAZAP1 (DAZ associated protein 1)

Organism: Homo sapiens
Source: PhosphoSitePlus regulatory sites

Modified sites with a known effect (3):
- K150 acetylation: VMIYDAEkQRPRGFG | domain RRM_1 | function: intracellular localization | PMID 22001406
- T269 phosphorylation: FTSYIVStPPGGFPP | function: molecular association, regulation | protein binding: DAZ1 (disrupted) | PMID 16848763
- T315 phosphorylation: GVPPPPAtPGAAPLA | function: molecular association, regulation | protein binding: DAZ1 (disrupted) | PMID 16848763

Protein type: Motility/polarity/chemotaxis; RNA-binding
UniProt: Q96EP5
